L-proline biosynthesis in Salmonella heidelberg (strain SL476)

Class: Amino-acid biosynthesis

Sub-pathway: L-glutamate 5-semialdehyde from L-glutamate
Step 1 of 2: Glutamate 5-kinase, gene proB (SeHA_C0363), UniProt B4T7Q5, EC 2.7.2.11
  L-glutamate + ATP = L-glutamyl 5-phosphate + ADP [RHEA:14877]
  Location: Cytoplasm
  Evidence for the pathway: by sequence model
Step 2 of 2: Gamma-glutamyl phosphate reductase, gene proA (SeHA_C0364), UniProt B4T7Q6, EC 1.2.1.41
  L-glutamate 5-semialdehyde + phosphate + NADP(+) = L-glutamyl 5-phosphate + NADPH + H(+) [RHEA:19541]
  Location: Cytoplasm
  Evidence for the pathway: by sequence model
